Reaction: Chlorophyll a <=> Chlorophyll b
KEGG reaction R08585

[Equation]
Chlorophyll a <=> Chlorophyll b

[Compounds]
  Chlorophyll a (C05306, C55H72MgN4O5)
  Chlorophyll b (C05307, C55H70MgN4O6)

[Substrate-product pairs]
  Chlorophyll a / Chlorophyll b (RC00769)

[Comment]
  incomplete reaction
